Reaction: hydrogencarbonate [side 1] + glutathione [side 1] + glycolithocholate [side 2] = hydrogencarbonate [side 2] + glutathione [side 2] + glycolithocholate [side 1]
Mass and charge balanced. Transport between compartments.
Compounds:
- hydrogencarbonate (MNXM1094693; chebi:17544), CHO3, charge -1, SMILES [H]OC(=O)[O-]
- glutathione (MNXM490899; chebi:57925), C10H16N3O6S, charge -1, SMILES [NH3+][C@@H](CCC(=O)N[C@@H](CS)C(=O)NCC(=O)[O-])C(=O)[O-]
- glycolithocholate (MNXM736494; chebi:60008), C26H42NO4, charge -1, SMILES C[C@H](CCC(=O)NCC(=O)[O-])[C@H]1CC[C@H]2[C@@H]3CC[C@@H]4C[C@H](O)CC[C@]4(C)[C@H]3CC[C@]12C

The same reaction in each source database:
- BiGG: Reduced glutathione [extracellular] + Bicarbonate [extracellular] + Glycolithocholate [cytosol] = Reduced glutathione [cytosol] + Bicarbonate [cytosol] + Glycolithocholate [extracellular]
- VMH: Bicarbonate [cytosol] + Reduced glutathione [cytosol] + glycolithocholate [extracellular] => Bicarbonate [extracellular] + Reduced glutathione [extracellular] + glycolithocholate [cytosol]

Names: Resistance-Nodulation-Cell Division (RND)
EC numbers: 2.A.60.1.14
Source identifiers: BiGG r2145, VMH r2145
MetaNetX MNXR106042
